STF1 (SGD:S000007232)
GO-CAM causal activity model. Organism: Saccharomyces cerevisiae S288C.

Annotated activities:
- STF1 has ATPase binding; input proton-transporting ATP synthase complex [direct assay: PMID 2172220]
- STF1 acts in negative regulation of ATP-dependent activity [direct assay: PMID 12809520]
Other statements:
- STF1 (located in mitochondrion) [high throughput direct assay: PMID 16823961]